L19_leader regulon
Pediococcus pentosaceus ATCC 25745, RegPrecise 3

Biological process: Ribosome biogenesis
Regulator family: RF00556
Regulog: L19_leader - Lactobacillaceae
Regulator type: RNA regulatory element
Size: 1 genes in 1 operons
Method: comparative genomics reconstruction; positions are relative to the first gene's start codon

Regulated operons:
- rplS. Element: CAATGTTCCGCTGGC... at -57 (score 20.5). Genes: rplS (PEPE_0850): LSU ribosomal protein L19p.
